Target: ADIPOR1
Organism: Homo sapiens
Identifier: Q96A54
Protein name: Adiponectin receptor protein 1

Regulation collected from pathway and interaction resources:
- ADIPOQ (Adiponectin) activates ADIPOR1 [CellCall, CellChatDB, CellTalkDB, EMBRACE, Fantom5, HPMR, KEGG, Kirouac2010, Ramilowski2015, SIGNOR, STRING, Wang, connectomeDB2020, iTALK; PMID 12802337, 21284979, 16622416]
- GRK2 (G protein-coupled receptor kinase 2) inhibits ADIPOR1 [PhosphoSite, SIGNOR, iPTMnet; PMID 25696921, 35611695]
- Signalling regulators without a cited paper, each activates ADIPOR1: PNPLA3, ZBTB7C [KEGG]
- FOXO1 (Forkhead box protein O1) induces transcription of ADIPOR1 [ExTRI, GEREDB, NTNU.Curated, Pavlidis2021, TRRUST, DoRothEA confidence D; PMID 18789331, 20125105, 22012952]
- ATF3 (Cyclic AMP-dependent transcription factor ATF-3) represses transcription of ADIPOR1 [ExTRI, TRRUST, DoRothEA confidence D; PMID 20696134]
- Phosphorylation at Ser7 by GRK2 [PhosphoSite]
- Phosphorylation at Thr24 by GRK2 [PhosphoSite]
- Phosphorylation at Thr53 by GRK2 [PhosphoSite]
- Phosphorylation at Ser205 by GRK2 [SIGNOR; PMID 35611695]

Intercellular roles and location: cell surface, extracellular, intracellular, plasma membrane, plasma membrane transmembrane, receptor, transmembrane